DuP 697
KEGG compound C11704

Properties
  Formula: C17H12BrFO2S2
  Exact mass: 409.9446
  Mol weight: 411.31

Cross-references
  CAS: 88149-94-4
  PubChem: 13869
  ChEBI: 4720
  NIKKAJI: J399.572K
